EXOSC2 (Homo sapiens): relations recorded in Comparative Toxicogenomics Database
This database curates links between chemicals and genes. Its gene-to-gene pairs are inferred by rule, often only because both genes are linked to the same chemical, so the cited papers may not show a direct effect.

EXOSC2 is affected by 17beta-estradiol [PMID 19167446, 31614463]; Arsenic Trioxide [PMID 18231732]; CGP 52608 [PMID 28238834]; CH-223191 [PMID 28655636]; Copper [PMID 20971185]; FR900359 [PMID 37730182]; Resveratrol [PMID 19167446]; T-2 toxin [PMID 34581912]; afimoxifene [PMID 21233418]; all-trans-retinoic acid [PMID 23724009, 33167477]; atrazine [PMID 22378314]; benzo[a]pyrene [PMID 27901495]; benzo[a]pyrene diol epoxide I [PMID 19150397]; bis(2-chloroethyl) sulfide [PMID 25102026]; bisphenol A [PMID 29275510, 31601247]; calcitriol [PMID 21592394]; cobalt dichloride [PMID 19320972]; copper(II) sulfate [PMID 19549813]; coumestrol [PMID 19167446]; cylindrospermopsin [PMID 30905859]; deoxynivalenol [PMID 24247028, 35307453]; dioxygen [PMID 26516004]; doxorubicin [PMID 29803840]; estrogen [PMID 21233418]; ethyl methanesulfonate [PMID 23649840].
EXOSC2 is affected by formaldehyde [PMID 23649840]; isobutanol [PMID 29432896]; ivermectin [PMID 32959892]; methyl methanesulfonate [PMID 23649840]; methylmercury chloride [PMID 28001369]; ozone [PMID 35430440]; potassium chromate [PMID 22714537]; ribonucleotide; sodium arsenite [PMID 20886546, 30528433, 34032870]; sunitinib [PMID 31533062]; temozolomide [PMID 31758290]; testosterone [PMID 21592394]; thapsigargin [PMID 24247028]; trichostatin A [PMID 28542535]; troglitazone [PMID 19140230]; tunicamycin [PMID 22378314]; urethane [PMID 28818685].
EXOSC2 is in a complex with RORA.